Heme synthesis pathway and mechanism of 5-aminolevulinic acid (5-ALA) fluorescence
Molecular and Metabolic Mechanisms Underlying Selective 5-Aminolevulinic Acid-Induced Fluorescence in Gliomas. Jeffrey I. Traylor, et al. Cancers (Basel). 2021 Feb;13(3):580. PMC7867275, F1

Heme synthesis pathway and mechanism of 5-aminolevulinic acid (5-ALA) fluorescence. 5-ALA: 5-aminolevulinic acid; ABCG2: ATP-binding cassette G2; ABCB6: ATP-binding cassette B6; BBB: Blood–brain barrier; CPOX: Coproporphyrinogen oxidase; HO-1: Heme-oxygenase 1; PBR: Peripheral benzodiazepine receptor; PPOX: Protoporphyrinogen oxidase. + = increased activity.

Candidate Homo sapiens genes, from OCR of the figure and alias matching: EGFR, PPOX, ABCG2, CPOX, SAMD9L
